Purine metabolism (IMP biosynthesis) in Acetobacter tropicalis
Subsystem of Ankrah2021 - Genome scale metabolic model of Drosophila gut microbe Acetobacter tropicalis (BioModels MODEL2002040004), a genome-scale metabolic model of Acetobacter tropicalis. It holds 6 reactions and 5 genes.

reaction | equation | compartment | EC | gene rule | PMID
AIRC2: Phosphoribosylaminoimidazole carboxylase | 5-amino-1-(5-phospho-D-ribosyl)imidazole + ATP + Bicarbonate => 5-phosphoribosyl-5-carboxyaminoimidazole + ADP + H+ + Phosphate | cytoplasm | 6.3.4.18 | AtDm6_2824 and AtDm6_2823 | -
AIRC3: Phosphoribosylaminoimidazole carboxylase (mutase rxn) | 5-phosphoribosyl-5-carboxyaminoimidazole <=> 5-amino-1-(5-phospho-D-ribosyl)imidazole-4-carboxylate | cytoplasm | 5.4.99.18 | AtDm6_2824 and AtDm6_2823 | -
PRASCSi: Phosphoribosylaminoimidazolesuccinocarboxamide synthase | 5-amino-1-(5-phospho-D-ribosyl)imidazole-4-carboxylate + L-Aspartate + ATP => (S)-2-[5-Amino-1-(5-phospho-D-ribosyl)imidazole-4-carboxamido]succinate + ADP + H+ + Phosphate | cytoplasm | 6.3.2.6 | AtDm6_3015 | -
ADSL2r: Adenylosuccinate lyase | (S)-2-[5-Amino-1-(5-phospho-D-ribosyl)imidazole-4-carboxamido]succinate <=> 5-Amino-1-(5-Phospho-D-ribosyl)imidazole-4-carboxamide + Fumarate | cytoplasm | 4.3.2.2 | AtDm6_3016 | -
AICART: Phosphoribosylaminoimidazolecarboxamide formyltransferase | 10-Formyltetrahydrofolate + 5-Amino-1-(5-Phospho-D-ribosyl)imidazole-4-carboxamide <=> 5-Formamido-1-(5-phospho-D-ribosyl)imidazole-4-carboxamide + 5,6,7,8-Tetrahydrofolate | cytoplasm | 2.1.2.3 | AtDm6_0057 | -
IMPC: IMP cyclohydrolase | 5-Formamido-1-(5-phospho-D-ribosyl)imidazole-4-carboxamide <=> H2O + IMP | cytoplasm | 3.5.4.10 | AtDm6_0057 | -

Genes: AtDm6_2824, AtDm6_2823, AtDm6_3015, AtDm6_3016, AtDm6_0057